# cis-11-Methyl-2-dodecenoic acid
KEGG compound C18206

## Properties
- Formula: C13H24O2
- Exact mass: 212.1776
- Mol weight: 212.33

## Pathways
- Two-component system (map02020)
- Quorum sensing (map02024)

## Classification
- Lipids > FA  Fatty acyls > FA01 Fatty Acids and Conjugates > FA0102 Branched fatty acids

## Cross-references
- PubChem: 96024421
- ChEBI: 81585
- LIPIDMAPS: LMFA01020425
- NIKKAJI: J2.017.966J
